N,N-dimethylaniline
Oryctolagus cuniculus, Comparative Toxicogenomics Database, MeSH C015157

Interactions in context:
- FMO2 protein results in increased metabolism of N,N-dimethylaniline (PMID 6439199)
